EC 3.5.2.6: beta-lactamase (BRENDA) (part 38 of 44)
Reaction: A beta-lactam + H2O = a substituted beta-amino acid

Temperature range:
- temperature dependency at different NaCl concentrations, overview; Aliivibrio salmonicida [Kristiansen 2015]
- 40-55 °C (rapid decrease in activity above 45°C); Klebsiella aerogenes [Ross 1973]
- 40-60 °C; Enterobacter cloacae [Ross 1973]
- 50 °C (activity range, profile, overview); Aliivibrio salmonicida [Kristiansen 2015]
- 50 °C (stable up to 50°C); Bacillus cereus [Bhopale 1993]
- 50-75 °C (pH 7: stable up to 58, 62, 68°C for K234E, wild type and K234A respectively); Bacillus licheniformis [Ellerby 1990]
- 6-40 °C; Psychrobacter immobilis [Feller 1997]

pI:
- 4.5 (isoelectric focusing); Enterobacter cloacae [Gacar 2005]
- 4.6-4.7; Enterobacter cloacae, Bacillus anthracis [Huang 2003]
- 4.8 (isoelectric focusing, pH-range 3-9); Aliivibrio fischeri [Weng 2004]
- 4.9; Escherichia coli, [Haemophilus] ducreyi, Pseudomonas putida [Huang 2003, Lawung 2001, Koh 2008]
- 4.9 (determined by isoelectric focussing); Pseudomonas putida [Koh 2008]
- 5 (isoelectric focusing); Citrobacter koseri [Petrella 2006]
- 5 (isoelectric focusing, pH 3.5-9.5); Citrobacter koseri [Petrella 2006]
- 5.1 (isoelectric focusing); Pseudomonas aeruginosa [Juan 2008]
- 5.3 (isoelectric focusing); Fusobacterium nucleatum [Voha 2006]
- 5.4 (isoelectric focusing); Neisseria gonorrhoeae [de Castillo 2006]
- 5.4 (isoelectric focusing, mutant enzyme K104E); Providencia stuartii [Caporale 2004]
- 5.4 (isoelectric focusing, pH-range 3-10); Pseudomonas aeruginosa [Castanheira 2004]
- 5.4 (isoelectric focusing, pH-range 3-10. Basic beta-lactamases (pI: 7.0) and the acid beta-lactamase with pI 5.4 are encoded by the same L2 gene, the active types of these L2 charge variants are dependent on the buffer pH. The L2 charge variants give Stenotrophomonas maltophilia a better chance of adapting and surviving in response to changes in the environment); Stenotrophomonas maltophilia [Hu 2009b]
- 5.5 (isoelectric focusing); Alkalihalobacillus clausii [Girlich 2007]
- 5.6 (isoelectric focusing); Pseudomonas aeruginosa [Aitha 2014]
- 5.7 (PSE-I, isoelectric focusing); Pseudomonas aeruginosa [Dubois 2008]
- 5.75 (CARB-3, isoelectric focusing); Pseudomonas aeruginosa [Dubois 2008]
- 5.8 (and above 9.0, isoelectric focusing analysis); Klebsiella aerogenes [Perilli 2008]
- 5.9 (TEM-8, isoelectric focusing); Pseudomonas aeruginosa [Dubois 2008]
- 6 (calculated from sequence, isoelectric focusing); Pseudomonas luteola [Doublet 2010]
- 6 (isoelectric focusing, mutant enzyme P51L); Providencia stuartii [Caporale 2004]
- 6-8 (Bla-B, isoelectric focusing); Yersinia frederiksenii, Yersinia intermedia [Mittal 2007]
- 6.1 (isoelectric focusing, mutant enzyme S164R); Providencia stuartii [Caporale 2004]
- 6.6 (OXA-10 wild-type enzyme); plasmid pGEM-T-easy [Baurin 2009]
- 6.6 (isoelectric focusing); Morganella morganii subsp. morganii [Power 2006]
- 6.6 (isoelectric focusing, pH-range 3-10); Morganella morganii subsp. morganii [Power 2006]
- 6.8 (isoelectric focusing, Bla-B shows multiple pI-values at 6.8 and 7.1); Yersinia enterocolitica [Sharma 2006]
- 6.8 (the beta-lactamase Bla-B focuses at pH 6.8 and pH 7.1, isoelectric focusing, pH 3-10); Yersinia enterocolitica [Sharma 2006]
- 7; Acinetobacter baumannii [Brown 2005]
- 7 (isoelectric focusing, pH-range 3-10. Basic beta-lactamases (pI: 7.0) and the acid beta-lactamase with pI 5.4 are encoded by the same L2 gene, the active types of these L2 charge variants are dependent on the buffer pH. The L2 charge variants give Stenotrophomonas maltophilia a better chance of adapting and surviving in response to changes in the environment); Stenotrophomonas maltophilia [Hu 2009b]
- 7.1 (isoelectric focusing); Stenotrophomonas maltophilia [Denny 2002]
- 7.1 (isoelectric focusing, Bla-B shows multiple pI-values at 6.8 and 7.1); Yersinia enterocolitica [Sharma 2006]
- 7.1 (the beta-lactamase Bla-B focuses at pH 6.8 and pH 7.1, isoelectric focusing, pH 3-10); Yersinia enterocolitica [Sharma 2006]
- 7.35 (calculated from sequence); Photobacterium phosphoreum [Lin 2005]
- 7.4 (isoelectric focusing); Morganella morganii subsp. morganii [Power 2006]
- 7.4 (isoelectric focusing, pH-range 3-10); Morganella morganii subsp. morganii [Power 2006]
- 7.5 (isoelectric focusing, beta-lactamases CTX-M-25, pH-range 3.5-9.5); Escherichia coli [Munday 2004]
- 7.6 (purified SFC-1 migrates as a single band, but isoelectric focusing reveals two forms of purified SFC-1, with pI values of 7.6 and 8.2); Serratia fonticola [Fonseca 2007]
- 7.7 (W154 OXA-10 mutant); plasmid pGEM-T-easy [Baurin 2009]
- 7.7 (isoelectric focusing); Kluyvera ascorbata [Rodriguez 2007]
- 7.8 (SHV-4, isoelectric focusing); Pseudomonas aeruginosa [Dubois 2008]
- 7.8 (isoelectric focusing); Morganella morganii subsp. morganii [Power 2006]
- 7.8 (isoelectric focusing, pH-range 3-10); Morganella morganii subsp. morganii [Power 2006]
- 8 (isoelectric focusing, beta-lactamases CTX-M-26, pH-range 3.5-9.5); Klebsiella pneumoniae [Munday 2004]
- 8.1 (isolelectric focusing, pH-range 3.5-9.5); Laribacter hongkongensis [Lau 2005]
- 8.2 (isoelectric focusing); Escherichia coli [Wang 2008]
- 8.2 (purified SFC-1 migrates as a single band, but isoelectric focusing reveals two forms of purified SFC-1, with pI values of 7.6 and 8.2); Serratia fonticola [Fonseca 2007]
- 8.3 (isoelectric focusing); Yersinia ruckeri [Mammeri 2006]
- 8.5 (isoelectric focusing, pH-range 3.5-9.5); Pseudomonas aeruginosa [Poirel 2005a]
- 8.6 (isoelectric focusing); Pseudomonas aeruginosa, Achromobacter xylosoxidans [Girlich 2004, Doi 2008]
- 8.7 (Bla-A, isoelectric focusing); Yersinia frederiksenii, Yersinia intermedia [Mittal 2007]
- 8.7 (isoelectric focusing); Yersinia enterocolitica [Sharma 2006]
- 8.7 (isoelectric focusing, pH 3-10); Yersinia enterocolitica [Sharma 2006]
- 8.7 (more than); Shigella sonnei [Nagano 2009]
- 8.8 (isoelectric focusing); Chryseobacterium indologenes [Perilli 2006]
- 9; Acinetobacter pittii [Beceiro 2004]
- 9 (about); Citrobacter freundii [Ahmed 2008]
- 9 (above, and at 5.8, isoelectric focusing analysis); Klebsiella aerogenes [Perilli 2008]
- 9.2 (pI-value calculated from sequence is 9.17); Pseudomonas putida [Docquier 2003]
- 9.9; Escherichia coli [Doi 2004]

pH stability:
- 3-10; Bacillus subtilis, Bacillus cereus [Pollock 1960]
- 5-9; Bacillus cereus [Thatcher 1975b]
- 6-8 (penicillinase I); Bacillus sp. (in: Bacteria) [Sunaga 1979]
- 6.5-10 (35% loss of activity at pH 6.4 and 10); Morganella morganii [Fujii-Kuriyama 1977]
- 7.2-8 (at pH values higher than 7.2 a decrease of the enzyme activity is observed, having lost 50% at pH 8.0); Neisseria gonorrhoeae [de Castillo 2006]
- 9-10 (penicillinase II); Bacillus sp. (in: Bacteria) [Sunaga 1979]

Thermal stability:
- 25 °C (60 min, more than 90% of initial activity); Bacillus anthracis [Schlesinger 2011]
- 25-55 °C (thermal stability of TEM-149 wild-type and TEM-149T182M mutant is determined by measuring the residual activity after incubation of the enzymes at three different temperatures: 25°C, 40°C, and 55°C. TEM-149 wild-type exhibits half-lives of 90 min at 25°C, 70 min at 40°C, and 30 min at 55°C, whereas TEM-149T182M mutant shows half-lives greater than 120 min at 25°C and 40°C and 45 min at 55°C. Compared to the thermal stability of TEM-149, the thermal stability of the TEM-149T182M mutant is substantially increased); Klebsiella aerogenes [Perilli 2008]
- 37-55 °C (residual activity of 82% after 25 min at 37°C and complete loss of activity after 1 min at 60°C or 5 min at 55°C); Neisseria gonorrhoeae [de Castillo 2006]
- 39.9 °C (t1/2 for mutant enzyme W154A, in presence of 1.1 mM sodium bicarbonate); plasmid pGEM-T-easy [Baurin 2009]
- 40 °C (stable up to); Bacillus sp. (in: Bacteria) [Sunaga 1979]
- 40-55 °C (the enzyme exhibits a half-life of 90 min at 40°C, 25 min at 45°C, and less than 1 min at 55°C); Chryseobacterium indologenes [Perilli 2006]
- 41.9 °C (t1/2 for mutant enzyme W154G, in presence of 1.1 mM sodium bicarbonate); plasmid pGEM-T-easy [Baurin 2009]
- 42 °C (30 min, mutant enzyme R146S is stable, mutant enzyme K104E loses 50% of maximal activity, mutant enzyme P51L loses 95% of maximal activity, wild-type enzyme loses 80% of maximal activity); Providencia stuartii [Caporale 2004]
- 44.4 °C (and 56.6, transitions in presence of a 10:1 ratio of Zn2+); Pseudomonas aeruginosa [Lassaux 2011]
- 48 °C (the wild-type Tm is around 48°C occurring over a temperature range of about 23°C (35-58°C) for both the wild-type and the three W229 mutants); Escherichia coli [Avci 2016]
- 48.8 °C (t1/2 for mutant enzyme W154F, in presence of 1.1 mM sodium bicarbonate); plasmid pGEM-T-easy [Baurin 2009]
- 50 °C (denaturation after 10 min); Bacillus cereus [Thatcher 1975b]
- 50 °C (unstable above 50°C); Streptomyces cacaoi [Ogawara 1981]
- 50.7 °C (t1/2 for mutant enzyme W154G, in presence of 50 mM sodium bicarbonate); plasmid pGEM-T-easy [Baurin 2009]
- 53.5 °C (t1/2 for mutant enzyme W154F, in presence of 50 mM sodium bicarbonate); plasmid pGEM-T-easy [Baurin 2009]
- 55.1 °C (melting temperature of the purified NDM-1 variant); Escherichia coli [Makena 2015]
- 55.9 °C (t1/2 for wild-type enzyme, in presence of 1.1 mM sodium bicarbonate); plasmid pGEM-T-easy [Baurin 2009]
- 56.6 °C (and 44.4, transitions in presence of a 10:1 ratio of Zn2+); Pseudomonas aeruginosa [Lassaux 2011]
- 56.7 °C (t1/2 for mutant enzyme W154A, in presence of 50 mM sodium bicarbonate); plasmid pGEM-T-easy [Baurin 2009]
- 58.5 °C (melting temperature, native enzyme); Pseudomonas aeruginosa [Lassaux 2011]
- 59.5 °C (melting temperature of the purified NDM-1 variant); Klebsiella pneumoniae [Makena 2015]
- 60 °C; Streptomyces sp. [Johnson 1975]
- 60 °C (1% activity after 5 min); Escherichia coli [Ogawara 1972]
- 60 °C (complete loss of activity after 60 min); Bacillus anthracis [Schlesinger 2011]
- 60 °C (t1/2 for wild-type enzyme, in presence of 50 mM sodium bicarbonate); plasmid pGEM-T-easy [Baurin 2009]
- 60 °C (total loss of activity); Streptomyces sp., Streptomyces albus [Ogawara 1978, Johnson 1975]
- 60 °C (total loss of activity after 10 min, beta-lactamase I); Bacillus cereus [Thatcher 1975b]
- 60 °C (total loss of activity, immobilized enzyme bound to aminoethyl cellulose still active at 62°C); Bacillus cereus [Klemes 1979]
- 61.4 °C (melting temperature of the purified NDM-1 variant); Escherichia coli [Makena 2015]
- 63.4 °C (melting temperature of the purified NDM-1 variant); Escherichia coli [Makena 2015]
- 64.6 °C (melting temperature of the purified NDM-1 variant); Escherichia coli [Makena 2015]
- 72.1 °C (melting temperature of the purified NDM-1 variant); Escherichia coli [Makena 2015]

Storage:
- -20°C, 50 mM sodium phosphate buffer, pH 6.8, 50% glycerol; Staphylococcus aureus, Bacillus cereus [Guo 1999]
- -20°C, 50% glycerol, 6 months; Streptomyces cacaoi [Ogawara 1981]
- -30°C, 30 days, 79% loss of activity; Neisseria gonorrhoeae [de Castillo 2006]
- -70°C, 2 months, no loss of activity; Neisseria gonorrhoeae [de Castillo 2006]
- -70°C, 5 months, 22% loss of activity; Neisseria gonorrhoeae [de Castillo 2006]
- -70°C, purified enzyme, long time; Bacteroides fragilis [Wang 1998]
- 20°C, 1 year, no loss of activity; Enterobacter cloacae, Klebsiella aerogenes [Ross 1973]
- 25°C, 25 days, complete loss of activity; Neisseria gonorrhoeae [de Castillo 2006]
- 2°C, 0.1 M Na2HPO4/KH2PO4, pH 7.0, slow loss of activity; Escherichia coli [Richmond 1975a]
- 4°C, 5 days, 50% loss of activity; Neisseria gonorrhoeae [de Castillo 2006]
- 4°C, purified enzyme, 1 week, no loss of activity; Bacteroides fragilis [Wang 1998]
- beta-lactamase A, extract, -20°C, glycerol, weeks, no loss of activity; Cupriavidus necator [Sebo 1987]
- crude enzyme, 0°C, amberlite, pH 5, months, no loss of activity; Streptomyces albus [Johnson 1975]
- crude extract, HCl buffer, 0.05 M triethanolamine, 4 days, 50% loss of activity; Pseudomonas aeruginosa [Furth 1975]
- room temperature, 20 min, pH 4, 10-40% loss of activity; Bacillus cereus [Davies 1974]

Crystal structure:
- 0.003 ml 10 mg/ml purified recombinant wild-type enzyme or mutant R234K, mixed with 0.001 ml of well solution containing 2 M ammonium sulfate, 50 mM MOPS pH 6.4, and 0.1 M acetate pH 4.5, respectively, 100 mM MgCl2, 1-2 weeks at room temperature, X-ray diffraction structure determination and analysis at 1.75 A resolution; Pseudomonas aeruginosa [Lim 2001]
- 0.98 mg/ml purified mutant N152A in complex with inhibitor moxalactam in 1.7 M potassium phosphate, pH 8.7, 23°C, after microseeding with the wild-type enzyme in 1 M potassium phosphate, pH 8.7, vapor diffusion hanging drop method, serial dilutions, 5-7 days, X-ray diffraction structure determination and analysis at 1.83 A resolution; Escherichia coli [Trehan 2001]
- 2.5-3 mg/ml purified recombinant enzyme in 10% PEG 8000, 0.05 M HEPES, pH 7.5, vapour diffusion sitting drop method, equilibration of 0.01 ml protein solution over a reservoir solution containing 20% PEG 8000, macro-seeding at 1.2-1.5 mg/ml, growth of prismatic crystals, X-ray diffraction structure determination and analysis at 1.5 A resolution, modeling; Escherichia coli [Sun 2003]
- as the native enzyme, with Cys221 oxidized, and with a sulfur atom bridging the two active-site zinc ions, to 1.9, 1.8 and 2.5 A resolution, respectively. Comparison with VIM-2 and VIM-4 structures suggests an explanation for the reduced catalytic efficiency of VIM-7 against cephalosporins with a positively charged cyclic substituent at the C3 position. Kinetic variations are attributed to substitutions in residues 6066, that form a loop adjacent to the active site previously implicated in substrate binding, and to the disruption of two hydrogen-bonding clusters through substitutions at positions 218 and 224; Pseudomonas aeruginosa [Borra 2011]
- BLaC is crystallized in the hanging drop vapor diffusion configuration over well conditions that include 0.1 M HEPES (pH 7.5) and 2 M NH4H2PO4. The final pH of the well solution is 4.1; Mycobacterium tuberculosis [Tremblay 2010]
- crystal quality of Toho-1 is improved by using surface modification to remove a sulfate ion involved in crystal packing; Escherichia coli [Shimamura 2009]
- crystal structure of a BS3-lactivicin complex; Bacillus licheniformis [Brown 2010]
- crystal structure of the complex of SHV-1 mutant D104E with beta-lactamse inhibitor protein BLIP, to 1.6 A resolution. Mutation D104E results in a 1000fold enhancement in binding affinity to BLIP, as it restores a salt bridge to BLIP. Mutation of a neighboring residue, BLIP E73M, results in salt bridge formation between SHV-1 D104 and BLIP K74 and a 400fold increase in binding affinity. BLIP F142 cooperatively stabilizes both interactions; Klebsiella pneumoniae [Hanes 2011]
- crystal structure of wild-type enzyme mutant enzyme N220G, and of the complex of wild-type enzyme with biapenem; Aeromonas hydrophila [Garau 2005]
- dizinc form, to 1.9 A resolution; Pseudomonas aeruginosa [Lassaux 2011]
- enzyme BlaB in complex with the inhibitor D-captopril, hanging drop method, 0.002 ml of 5 mg/ml protein in 10 mM sodium cacodylate, 0.1 mM zinc acetate, 0.1 mM DTT, pH 6.5, is mixed with 0.001 ml of reservoir solution containing 28% PEG 4000, 0.2 M sodium acetate, 0.1 M Tris-HCl, pH 8.4, at 8°C, 3 weeks, complexing by soaking of the crystals in a solution containing 2 mM D-captopril for 5 weeks, cryoprotection by 15% glycerol, X-ray diffraction structure determination and analysis at 1.5 A resolution; Elizabethkingia meningoseptica [Garcia-Saez 2003]
- enzyme in complex with inhibitor NXL104, hanging drop vapor diffusion, mixing of 12 mg/ml protein solution in a 1:1 ratio with well solution containing 0.1 M HEPES and 2 M NH4H2PO4, pH 4.1, 10°C, 4-5 days, microseeding, X-ray diffraction structure determination and analysis at 2.3 A resolution; Mycobacterium tuberculosis [Xu 2012]
- hanging drop method; plasmid pBG66 [Brown 2009]
- hanging drop vapor diffusion method, mutant enzyme W154A, mutant enzyme W154G, mutant enzyme W154H; plasmid pGEM-T-easy [Baurin 2009]
- hanging drop vapor diffusion, crystals are soaked with a solution of 6-beta-iodopenicillanic acid and the structure solved at 1.65 A; Bacillus subtilis [Sauvage 2009]
- hanging drop vapour diffusion method in 0.1 M Tris HCl buffer, pH 7.3, with 27% polyethylene glycol 10000; Mycolicibacterium fortuitum [Sauvage 2006]
- hanging drop vapour diffusion method with 0.1 M Tris-HCl, pH 8.0, 2.0 M NH4H2PO4; Mycobacterium tuberculosis [Wang 2006]
- hanging drop vapour diffusion method with 100 mM HEPES (pH 7.75), 1.8 M (NH4)2SO4, 1.5% (v/v) PEG400; Stenotrophomonas maltophilia [Nauton 2008]
- hanging drop vapour diffusion method with 20% poly(ethylene)glycol 6 K in 0.1 M Tris (pH 8.0); Serratia marcescens, Psychrobacter immobilis, Pseudomonas fluorescens, Enterobacter cloacae [Michaux 2008]
- hanging drop vapour diffusion method with 30% (w/v) polyethylene glycol 8000, 0.6 M ammonium sulfate, and 100 mM Na-citrate, pH 6.5; Aeromonas hydrophila [Horsfall 2007]
- hanging-drop vapor diffusion method, 2.13 A resolution, P2(1)2(1)2(1), a = 35.66 A, b = 73.42 A, c = 91.32 A, one molecule per asymmetric unit; Mycolicibacterium fortuitum [Sauvage 2006]
- hanging-drop vapor-diffusion method, crystals exhibit orthorhombic symmetry P2(1)2(1)2(1), with unit-cell parameters a = 40.75, b = 42.05, c = 128.88 A. There is one monomer in the asymmetric unit; Aeromonas hydrophila [Sharma 2005]
- hanging-drop vapour diffusion method. Three-dimensional structures of D120A mutant and D120E mutant determined at 2.0 A and 3.0 A resolution, respectively; Serratia marcescens [Yamaguchi 2005]
- hanging-drop vapour-diffusion method, 1.2 A resolution; Mycobacterium tuberculosis [Wang 2006]

References:
[Sebo 1987] Sebo, P.; Stastna, J. Identification of an inducible penicillinase of the lithoautotrophic hydrogen-oxidizing bacterium Alcaligenes eutrophus (1987), Folia Microbiol. (Praha), 32, 376-381.
[Ogawara 1981] Ogawara, H.; Mantoku, A.; Shimada, S. beta-Lactamase from Streptomyces cacaoi. Purification and properties (1981), J. Biol. Chem., 256, 2649-2655.
[Klemes 1979] Klemes, Y.; Citri, N. Preparation and properties of an immobilized derivative of penicillinase (1979), Biotechnol. Bioeng., 21, 897-905.
[Sunaga 1979] Sunaga, T.; Akiba, T.; Horikoshi, K. Separation and properties of penicillinase of an alkalophilic Bacillus (1979), Agric. Biol. Chem., 43, 477-480.
[Ogawara 1978] Ogawara, H.; Minagawa, T.; Nishizaki, H. Property of the beta-lactamase from Streptomyces E750-3 (1978), J. Antibiot., 9, 923-925.
[Fujii-Kuriyama 1977] Fujii-Kuriyama, Y.; Yamamoto, M.; Sugawara, S. Purification and properties of beta-lactamase from Proteus morganii (1977), J. Bacteriol., 131, 726-734.
[Johnson 1975] Johnson, K.; Duez, C.; Frere, J.M.; Ghuysen, J.M. beta-Lactamases (Actinomycetes species) (1975), Methods Enzymol., 43, 687-698.
[Richmond 1975a] Richmond, M.H. beta-Lactamase (Escherichia coli) R+TEM (1975), Methods Enzymol., 43, 672-677.
[Thatcher 1975b] Thatcher, D.R. beta-Lactamase (Bacillus cereus) (1975), Methods Enzymol., 43, 640-652.
[Furth 1975] Furth, A.J. Purification and properties of a constitutive beta-lactamase from Pseudomonas aeruginosa strain Dalgleish (1975), Biochim. Biophys. Acta, 377, 431-443.
[Davies 1974] Davies, R.B.; Abrahym, E.P. Separation, purification and properties of beta-lactamase I and beta-lactamase II from Bacillus cereus 569/H/9 (1974), Biochem. J., 143, 115-127.
[Ross 1973] Ross, G.W.; Boulton, M.G. Purification of beta-lactamases on QAE-sephadex (1973), Biochim. Biophys. Acta, 309, 430-439.
[Ogawara 1972] Ogawara, H.; Maeda, K.; Umezawa, H. A beta-lactamase of Escherichia coli (1972), Biochim. Biophys. Acta, 289, 203-211.
[Pollock 1960] Pollock, M.R. Penicillinase (1960), The Enzymes, 2nd Ed (Boyer, P. D. , Lardy, H. , Myrbäck, K. , eds. ), 4, 269-278.
[Guo 1999] Guo, F.; Huynh, J.; Dmitrienko, G.I.; Viswanatha, T.; Clarke, A.J. The role of the non-conserved residue at position 104 of class A beta-lactamases in susceptibility to mechanism-based inhibitors (1999), Biochim. Biophys. Acta, 1431, 132-147.
[Wang 1998] Wang, Z.; Benkovic, S. Purification, characterization, and kinetic studies of a soluble Bacteroides fragilis metallo-beta-lactamase that provides multiple antibiotic resistance (1998), J. Biol. Chem., 273, 22402-22408.
[Feller 1997] Feller, G.; Zekhnini, Z.; Lamotte-Brasseur, J.; Gerday, C. Enzymes from cold-adapted microorganisms: the class C beta-lactamase from antarctic psychrophile Psychrobacter immobilis A5 (1997), Eur. J. Biochem., 244, 186-191.
[Bhopale 1993] Bhopale, G.M.; Naik, S.R. Penicillinase as a potenitial enzyme marker for enzyme linked immunosorbent assay and its application in immunodiagnostics (1993), Hindustan Antibiot. Bull., 35, 157-172.
[Ellerby 1990] Ellerby, L.M.; Escobar, W.A.; Fink, A.L.; Mitchinson, C.; Wells, J.A. The role of lysine-234 in beta-lactamase catalysis probed by site directed mutagenesis (1990), Biochemistry, 29, 5797-5806.
[Lim 2001] Lim, D.; Sanschagrin, F.; Passmore, L.; De Castro, L.; Levesque, R.C.; Strynadka, N.C. Insights into the molecular basis for the carbenicillinase activity of PSE-4 beta-lactamase from crystallographic and kinetic studies (2001), Biochemistry, 40, 395-402.
[Trehan 2001] Trehan, I.; Beadle, B.M.; Shoichet, B.K. Inhibition of AmpC beta-lactamase through a destabilizing interaction in the active site (2001), Biochemistry, 40, 7992-7999.
[Denny 2002] Denny, B.J.; Lambert, P.A.; West, P.W.J. The flavonoid galangin inhibits the L1 metallo-beta-lactamase from Stenotrophomonas maltophilia (2002), FEMS Microbiol. Lett., 208, 21-24.
[Garcia-Saez 2003] Garcia-Saez, I.; Hopkins, J.; Papamicael, C.; Franceschini, N.; Amicosante, G.; Rossolini, G.M.; Galleni, M.; Frere, J.M.; Dideberg, O. The 1.5-A structure of Chryseobacterium meningosepticum zinc beta-lactamase in complex with the inhibitor, D-captopril (2003), J. Biol. Chem., 278, 23868-23873.
[Huang 2003] Huang, W.; Beharry, Z.; Zhang, Z.; Palzkill, T. A broad-spectrum peptide inhibitor of beta-lactamase identified using phage display and peptide arrays (2003), Protein Eng., 16, 853-860.
[Lawung 2001] Lawung, R.; Prachayasittikul, V.; Bulow, L. Purification and characterization of a beta-lactamase from Haemophilus ducreyi in Escherichia coli (2001), Protein Expr. Purif., 23, 151-158.
[Sun 2003] Sun, T.; Nukaga, M.; Mayama, K.; Braswell, E.H.; Knox, J.R. Comparison of beta-lactamases of classes A and D: 1.5-A crystallographic structure of the class D OXA-1 oxacillinase (2003), Protein Sci., 12, 82-91.
[Sharma 2005] Sharma, N.; Toney, J.H.; Fitzgerald, P.M. Expression, purification, crystallization and preliminary X-ray analysis of Aeromonas hydrophilia metallo-beta-lactamase (2005), Acta Crystallogr. Sect. F, 61, 180-182.
[Beceiro 2004] Beceiro, A.; Dominguez, L.; Ribera, A.; Vila, J.; Molina, F.; Villanueva, R.; Eiros, J.M.; Bou, G. Molecular characterization of the gene encoding a new AmpC beta-lactamase in a clinical strain of acinetobacter genomic species 3 (2004), Antimicrob. Agents Chemother., 48, 1374-1378.
[Girlich 2004] Girlich, D.; Naas, T.; Nordmann, P. Biochemical characterization of the naturally occurring oxacillinase OXA-50 of Pseudomonas aeruginosa (2004), Antimicrob. Agents Chemother., 48, 2043-2048.
[Doi 2004] Doi, Y.; Wachino, J.; Ishiguro, M.; Kurokawa, H.; Yamane, K.; Shibata, N.; Shibayama, K.; Yokoyama, K.; Kato, H.; Yagi, T.; Arakawa, Y. Inhibitor-sensitive AmpC beta-lactamase variant produced by an Escherichia coli clinical isolate resistant to oxyiminocephalosporins and cephamycins (2004), Antimicrob. Agents Chemother., 48, 2652-2658.
[Caporale 2004] Caporale, B.; Franceschini, N.; Perilli, M.; Segatore, B.; Rossolini, G.M.; Amicosante, G. Biochemical characterization of laboratory mutants of extended-spectrum beta-lactamase TEM-60 (2004), Antimicrob. Agents Chemother., 48, 3579-3582.
[Castanheira 2004] Castanheira, M.; Toleman, M.A.; Jones, R.N.; Schmidt, F.J.; Walsh, T.R. Molecular characterization of a beta-lactamase gene, blaGIM-1, encoding a new subclass of metallo-beta-lactamase (2004), Antimicrob. Agents Chemother., 48, 4654-4661.
[Munday 2004] Munday, C.J.; Boyd, D.A.; Brenwald, N.; Miller, M.; Andrews, J.M.; Wise, R.; Mulvey, M.R.; Hawkey, P.M. Molecular and kinetic comparison of the novel extended-spectrum beta-lactamases CTX-M-25 and CTX-M-26 (2004), Antimicrob. Agents Chemother., 48, 4829-4834.
[Lau 2005] Lau, S.K.; Ho, P.L.; Li, M.W.; Tsoi, H.W.; Yung, R.W.; Woo, P.C.; Yuen, K.Y. Cloning and characterization of a chromosomal class C beta-lactamase and its regulatory gene in Laribacter hongkongensis (2005), Antimicrob. Agents Chemother., 49, 1957-1964.
[Poirel 2005a] Poirel, L.; Brinas, L.; Verlinde, A.; Ide, L.; Nordmann, P. BEL-1, a novel clavulanic acid-inhibited extended-spectrum beta-lactamase, and the class 1 integron In120 in Pseudomonas aeruginosa (2005), Antimicrob. Agents Chemother., 49, 3743-3748.
[Gacar 2005] Gacar, G.G.; Midilli, K.; Kolayli, F.; Ergen, K.; Gundes, S.; Hosoglu, S.; Karadenizli, A.; Vahaboglu, H. Genetic and enzymatic properties of metallo-beta-lactamase VIM-5 from a clinical isolate of Enterobacter cloacae (2005), Antimicrob. Agents Chemother., 49, 4400-4403.
[Sauvage 2006] Sauvage, E.; Fonze, E.; Quinting, B.; Galleni, M.; Frere, J.M.; Charlier, P. Crystal structure of the Mycobacterium fortuitum class A beta-lactamase: structural basis for broad substrate specificity (2006), Antimicrob. Agents Chemother., 50, 2516-2521.
[Voha 2006] Voha, C.; Docquier, J.D.; Rossolini, G.M.; Fosse, T. Genetic and biochemical characterization of FUS-1 (OXA-85), a narrow-spectrum class D beta-lactamase from Fusobacterium nucleatum subsp. polymorphum (2006), Antimicrob. Agents Chemother., 50, 2673-2679.
[Wang 2006] Wang, F.; Cassidy, C.; Sacchettini, J.C. Crystal structure and activity studies of the Mycobacterium tuberculosis beta-lactamase reveal its critical role in resistance to beta-lactam antibiotics (2006), Antimicrob. Agents Chemother., 50, 2762-2771.
[Power 2006] Power, P.; Galleni, M.; Ayala, J.A.; Gutkind, G. Biochemical and molecular characterization of three new variants of AmpC beta-lactamases from Morganella morganii (2006), Antimicrob. Agents Chemother., 50, 962-967.
[Weng 2004] Weng, S.F.; Chao, Y.F.; Lin, J.W. Identification and characteristic analysis of the ampC gene encoding beta-lactamase from Vibrio fischeri (2004), Biochem. Biophys. Res. Commun., 314, 838-843.
[Lin 2005] Lin, J.W.; Weng, S.F.; Chao, Y.F.; Chung, Y.T. Characteristic analysis of the ampC gene encoding beta-lactamase from Photobacterium phosphoreum (2005), Biochem. Biophys. Res. Commun., 326, 539-547.
[Brown 2005] Brown, S.; Young, H.K.; Amyes, S.G. Characterisation of OXA-51, a novel class D carbapenemase found in genetically unrelated clinical strains of Acinetobacter baumannii from Argentina (2005), Clin. Microbiol. Infect., 11, 15-23.
[Petrella 2006] Petrella, S.; Renard, M.; Ziental-Gelus, N.; Clermont, D.; Jarlier, V.; Sougakoff, W. Characterization of the chromosomal class A beta-lactamase CKO from Citrobacter koseri (2006), FEMS Microbiol. Lett., 254, 285-292.
[Sharma 2006] Sharma, S.; Mittal, S.; Mallik, S.; Virdi, J.S. Molecular characterization of beta-lactamase genes blaA and blaB of Yersinia enterocolitica biovar 1A (2006), FEMS Microbiol. Lett., 257, 319-327.
[Mammeri 2006] Mammeri, H.; Poirel, L.; Nazik, H.; Nordmann, P. Cloning and functional characterization of the ambler class C beta-lactamase of Yersinia ruckeri (2006), FEMS Microbiol. Lett., 257, 57-62.
[Yamaguchi 2005] Yamaguchi, Y.; Kuroki, T.; Yasuzawa, H.; Higashi, T.; Jin, W.; Kawanami, A.; Yamagata, Y.; Arakawa, Y.; Goto, M.; Kurosaki, H. Probing the role of Asp-120(81) of metallo-beta-lactamase (IMP-1) by site-directed mutagenesis, kinetic studies, and X-ray crystallography (2005), J. Biol. Chem., 280, 20824-20832.
[Garau 2005] Garau, G.; Bebrone, C.; Anne, C.; Galleni, M.; Frere, J.M.; Dideberg, O. A metallo-beta-lactamase enzyme in action: crystal structures of the monozinc carbapenemase CphA and its complex with biapenem (2005), J. Mol. Biol., 345, 785-795.
[Docquier 2003] Docquier, J.D.; Riccio, M.L.; Mugnaioli, C.; Luzzaro, F.; Endimiani, A.; Toniolo, A.; Amicosante, G.; Rossolini, G.M. IMP-12, a new plasmid-encoded metallo-beta-lactamase from a Pseudomonas putida clinical isolate. (2003), Antimicrob. Agents Chemother., 47, 1522-1528.
[Horsfall 2007] Horsfall, L.E.; Garau, G.; Lienard, B.M.; Dideberg, O.; Schofield, C.J.; Frere, J.M.; Galleni, M. Competitive inhibitors of the CphA metallo-beta-lactamase from Aeromonas hydrophila (2007), Antimicrob. Agents Chemother., 51, 2136-2142.
[Perilli 2006] Perilli, M.; Caporale, B.; Celenza, G.; Pellegrini, C.; Docquier, J.D.; Mezzatesta, M.; Rossolini, G.M.; Stefani, S.; Amicosante, G. Identification and characterization of a new metallo-beta-lactamase, IND-5, from a clinical isolate of Chryseobacterium indologenes (2006), Antimicrob. Agents Chemother., 51, 2988-2990.
[Girlich 2007] Girlich, D. ; Leclercq, R. ; Naas, T.; Nordmanni, P. Molecular and biochemical characterization of the chromosome-encoded class A beta-lactamase BCL-1 from Bacillus clausii (2007), Antimicrob. Agents Chemother., 51, 4009-4014.
[Fonseca 2007] Fonseca, F.; Sarmento, A.C.; Henriques, I.; Samyn, B.; van Beeumen, J.; Domingues,P.; Domingues, M.R.; Saavedra, M.J.; and Correia, A. Biochemical characterization of SFC-1, a class A carbapenem-hydrolyzing beta-lactamase (2007), Antimicrob. Agents Chemother., 51, 4512-4514.
[Doi 2008] Doi, Y.; Poirel, L.; Paterson, D.L.; Nordmann, P. Characterization of a naturally occurring class D beta-lactamase from Achromobacter xylosoxidans (2008), Antimicrob. Agents Chemother., 52, 1952-1956.
[Mittal 2007] Mittal, S.; Mallik, S.; Sharma, S.;Virdi, J.S. Characteristics of beta-lactamases and their genes (blaA and blaB) in Yersinia intermedia and Y. frederiksenii (2007), BMC Microbiol., 7, 25.
[Michaux 2008] Michaux, C.; Massant, J.; Kerff, F.; Frere, J.M.; Docquier, J.D.; Vandenberghe, I.; Samyn, B.; Pierrard, A.; Feller, G.; Charlier, P.; Van Beeumen, J.; Wouters, J. Crystal structure of a cold-adapted class C beta-lactamase (2008), FEBS J., 275, 1687-1697.
[Rodriguez 2007] Rodriguez, M.M.; Power, P.; Bauvois, C.; Di Conza, J.; Ayala, J.A.; Galleni, M.; Gutkind, G. Characterisation of KLUA-9, a beta-lactamase from extended-spectrum cephalosporin-susceptible Kluyvera ascorbata, and genetic organisation of blaKLUA-9 (2007), Int. J. Antimicrob. Agents, 29, 332-337.
[Nauton 2008] Nauton, L.; Kahn, R.; Garau, G.; Hernandez, J.F.; Dideberg, O. Structural insights into the design of inhibitors for the L1 metallo-beta-lactamase from Stenotrophomonas maltophilia (2008), J. Mol. Biol., 375, 257-269.
[de Castillo 2006] de Castillo, M.C.; Islas, M.I.; de Nader, O.M.; de Ruiz-Holgado, A.P. Purification and characterization of beta-lactamase from Neisseria gonorrhoeae from clinical samples (2006), Rev. Latinoam. Microbiol., 43, 70-75.
[Juan 2008] Juan, C.; Beceiro, A.; Gutiérrez, O.; Albertí, S.; Garau, M.; Pérez, J.L.; Bou, G.; Oliver, A. Characterization of the new metallo-beta-lactamase VIM-13 and its integron-borne gene from a Pseudomonas aeruginosa clinical isolate in Spain (2008), Antimicrob. Agents Chemother., 52, 3589-3596.
[Koh 2008] Koh, T.H.; Yamaguchi, K.; Ishii, Y. Characterisation of the metallo-beta-lactamase VIM-6 and its genetic support (2008), Int. J. Antimicrob. Agents, 32, 446-449.
[Dubois 2008] Dubois, V.; Arpin, C.; Dupart, V.; Scavelli, A.; Coulange, L.; Andr้, C.; Fischer, I.; Grobost, F.; Brochet, J.P.; Lagrange, I.; Dutilh, B.; Jullin, J.; Noury, P.; Larribet, G.; Quentin, C. Beta-lactam and aminoglycoside resistance rates and mechanisms among Pseudomonas aeruginosa in French general practice (community and private healthcare centres) (2008), J. Antimicrob. Chemother., 62, 316-323.
[Perilli 2008] Perilli, M.; Celenza, G.; De Santis, F.; Pellegrini, C.; Forcella, C.; Rossolini, G.M.; Stefani, S.; Amicosante, G. E240V substitution increases catalytic efficiency toward ceftazidime in a new natural TEM-type extended-spectrum beta -lactamase, TEM-149, from Enterobacter aerogenes and Serratia marcescens clinical isolates (2008), Antimicrob. Agents Chemother., 52, 915-919.
[Nagano 2009] Nagano, Y.; Nagano, N.; Wachino, J.; Ishikawa, K.; Arakawa, Y. Novel chimeric beta -lactamase CTX-M-64, a hybrid of CTX-M-15-like and CTX-M-14 beta -lactamases, found in a Shigella sonnei strain resistant to various oxyimino-cephalosporins, including ceftazidime (2009), Antimicrob. Agents Chemother., 53, 69-74.
[Wang 2008] Wang, Q.; Cheng, J.; Chen, Y.; Ye, Y.; Li, J.; Zhang, X. Characterization of a novel AmpC-type plasmid-mediated beta -lactamase from an Escherichia coli strain isolated in China (2008), Curr. Microbiol., 57, 558-563.
[Ahmed 2008] Ahmed, A.M.; Shimamoto, T. Emergence of a cefepime- and cefpirome-resistant Citrobacter freundii clinical isolate harbouring a novel chromosomally encoded AmpC beta -lactamase, CMY-37 (2008), Int. J. Antimicrob. Agents, 32, 256-261.
[Shimamura 2009] Shimamura, T.; Nitanai, Y.; Uchiyama, T.; Matsuzawa, H. Improvement of crystal quality by surface mutations of beta-lactamase Toho-1 (2009), Acta Crystallogr. Sect. F, 65, 379-382.
[Doublet 2010] Doublet, B.; Robin, F.; Casin, I.; Fabre, L.; Le Fleche, A.; Bonnet, R.; Weill, F.X. Molecular and biochemical characterization of the natural chromosome-encoded class A beta-lactamase from Pseudomonas luteola (2010), Antimicrob. Agents Chemother., 54, 45-51.
[Baurin 2009] Baurin, S.; Vercheval, L.; Bouillenne, F.; Falzone, C.; Brans, A.; Jacquamet, L.; Ferrer, J.L.; Sauvage, E.; Dehareng, D.; Frere, J.M.; Charlier, P.; Galleni, M.; Kerff, F. Critical role of tryptophan 154 for the activity and stability of class D beta-lactamases (2009), Biochemistry, 48, 11252-11263.
[Tremblay 2010] Tremblay, L.W.; Fan, F.; Blanchard, J.S. Biochemical and structural characterization of Mycobacterium tuberculosis beta-lactamase with the carbapenems ertapenem and doripenem (2010), Biochemistry, 49, 3766-3773.
[Sauvage 2009] Sauvage, E.; Zervosen, A.; Dive, G.; Herman, R.; Amoroso, A.; Joris, B.; Fonze, E.; Pratt, R.F.; Luxen, A.; Charlier, P.; Kerff, F. Structural basis of the inhibition of class A beta-lactamases and penicillin-binding proteins by 6-beta-iodopenicillanate (2009), J. Am. Chem. Soc., 131, 15262-15269.
[Brown 2009] Brown, N.G.; Shanker, S.; Prasad, B.V.; Palzkill, T. Structural and biochemical evidence that a TEM-1 beta-lactamase N170G active site mutant acts via substrate-assisted catalysis (2009), J. Biol. Chem., 284, 33703-33712.
[Brown 2010] Brown, T.; Charlier, P.; Herman, R.; Schofield, C.J.; Sauvage, E. Structural basis for the interaction of lactivicins with serine beta-lactamases (2010), J. Med. Chem., 53, 5890-5894.
[Hu 2009b] Hu, R.M.; Chiang, K.H.; Chang, Y.C.; Yang, T.C. Characterization of the charge variants of L2 beta-lactamase in Stenotrophomonas maltophilia (2009), J. Med. Microbiol., 58, 318-321.
[Lassaux 2011] Lassaux, P.; Traore, D.A.; Loisel, E.; Favier, A.; Docquier, J.D.; Sohier, J.S.; Laurent, C.; Bebrone, C.; Frere, J.M.; Ferrer, J.L.; Galleni, M. Biochemical and structural characterization of the subclass B1 metallo-beta-lactamase VIM-4 (2011), Antimicrob. Agents Chemother., 55, 1248-1255.
[Schlesinger 2011] Schlesinger, S.R.; Kim, S.G.; Lee, J.S.; Kim, S.K. Purification development and characterization of the zinc-dependent metallo-beta-lactamase from Bacillus anthracis (2011), Biotechnol. Lett., 33, 1417-1422.
[Borra 2011] Borra, P.S.; Leiros, H.K.; Ahmad, R.; Spencer, J.; Leiros, I.; Walsh, T.R.; Sundsfjord, A.; Samuelsen, O. Structural and computational investigations of VIM-7: insights into the substrate specificity of vim metallo-beta-lactamases (2011), J. Mol. Biol., 411, 174-189.
[Hanes 2011] Hanes, M.; Reynolds, K.; Mcnamara, C.; Ghosh, P.; Bonomo, R.; Kirsch, J.; Handel, T. Specificity and cooperativity at beta-lactamase position 104 in TEM-1/BLIP and SHV-1/BLIP interactions (2011), Proteins Struct. Funct. Bioinform., 79, 1267-1276.
[Xu 2012] Xu, H.; Hazra, S.; Blanchard, J.S. NXL104 irreversibly inhibits the beta-lactamase from Mycobacterium tuberculosis (2012), Biochemistry, 51, 4551-4557.
[Aitha 2014] Aitha, M.; Marts, A.R.; Bergstrom, A.; Moeller, A.J.; Moritz, L.; Turner, L.; Nix, J.C.; Bonomo, R.A.; Page, R.C.; Tierney, D.L.; Crowder, M.W. Biochemical, mechanistic, and spectroscopic characterization of metallo-beta-lactamase VIM-2 (2014), Biochemistry, 53, 7321-7331.
[Makena 2015] Makena, A.; Brem, J.; Pfeffer, I.; Geffen, R.E.; Wilkins, S.E.; Tarhonskaya, H.; Flashman, E.; Phee, L.M.; Wareham, D.W.; Schofield, C.J. Biochemical characterization of New Delhi metallo-beta-lactamase variants reveals differences in protein stability (2015), J. Antimicrob. Chemother., 70, 463-469.
[Kristiansen 2015] Kristiansen, A.; Grgic, M.; Altermark, B.; Leiros, I. Properties and distribution of a metallo-beta-lactamase (ALI-1) from the fish pathogen Aliivibrio salmonicida LFI1238 (2015), J. Antimicrob. Chemother., 70, 766-772.
[Avci 2016] Avci, F.G.; Altinisik, F.E.; Vardar Ulu, D.; Ozkirimli Olmez, E.; Sariyar Akbulut, B. An evolutionarily conserved allosteric site modulates beta-lactamase activity (2016), J. Enzyme Inhib. Med. Chem., 31, 33-40 .